Pathway figure: Glucose promotes EMTs in BC by regulating the functions of YAP1 and TAZ
Paper: Glucose promotes epithelial‐mesenchymal transitions in bladder cancer by regulating the functions of YAP1 and TAZ. Shi Li, et al. J Cell Mol Med. 2020 Sep;24(18):10391-10401. PMC7521329, F7
Candidate Homo sapiens genes, from OCR of the figure and alias matching: YY1AP1, YAP1, SLC2A1

Caption: Glucose promotes EMTs in BC by regulating the functions of YAP1 and TAZ. A, High‐glucose levels promoted the activity of the Hippo signalling pathway in BC cells, an effect inhibited by MET. B, Under high‐glucose conditions, YAP1 and TAZ levels increased markedly, while pYAP1 levels decreased. This suggests that large amounts of YAP1 and TAZ are translocated into the nucleus where they enhance TEAD‐mediated transcription and perform their functions. C, EMTs were more common and GLUT1 levels were up‐regulated in BC cell lines, facilitating their invasion and proliferation
